Curated chemical-gene interactions, Comparative Toxicogenomics Database
Organism: organism not stated

Interactions in context:
- [Dicumarol results in decreased activity of NQO1 protein] which results in decreased activity of the compound (PMID 20545351)

Compound: 3-nitrobenzanthrone (MeSH C117220)
